ER-stress induced UPR signaling
Endoplasmic Reticulum Stress Pathway, the Unfolded Protein Response, Modulates Immune Function in the Tumor Microenvironment to Impact Tumor Progression and Therapeutic Response. Manuel U. Ramirez, et al. Int J Mol Sci. 2020 Jan;21(1):169. PMC6981480, Figure 1

ER-stress induced UPR signaling. Summary mapping of the UPR signaling pathways and locations in which they occur. Each of the three ‘arms’ of UPR signaling are bound by inhibition due to GRP78 sequestration (right, green ER). Under ER stress, GRP78 binds unfolded proteins, releasing IRE1, ATF6, and PERK (left, red ER).

Candidate Homo sapiens genes, from OCR of the figure and alias matching: EIF2A, ATF4, ATF6
